Organisms with evidence: Caulobacter vibrioides
Source: MetaCyc

Reactions in order:
1. lactose + 2 oxidized c-type cytochrome => 3'-ketolactose + 2 reduced c-type cytochrome + 2 H+ (EC 1.1.2.11)
   enzyme: lactose 3-dehydrogenase [Caulobacter vibrioides], encoded by lacA (Q9A7T6), lacB (Q9A7T8), lacC (Q9A7T5)
2. 3'-ketolactose + H2O => 3-dehydro-D-galactopyranose + D-glucopyranose (EC 3.2.1.-)
   enzyme: 3'-ketolactose hydrolase, gene not recorded
3. 3-dehydro-D-galactopyranose + NADPH + H+ => D-galactopyranose + NADP+ (EC 1.1.1.-)
   no enzyme is linked to this step in the database

Genes (3): lacA, lacB, lacC

Pathway name: lactose degradation II

Identifier: LACTOSEUTIL-PWY
Synonyms: lactose degradation 2
Pathway class: Lactose Degradation
Expected taxonomic range: Pseudomonadota
Key reactions: 3'-ketolactose hydrolase
